Spermidine biosynthesis in Salmonella agona (strain SL483)

Class: Amine and polyamine biosynthesis

Sub-pathway: spermidine from putrescine
Step 1 of 1: Polyamine aminopropyltransferase, gene speE (SeAg_B0198), UniProt B5F815, EC 2.5.1.16
  S-adenosyl 3-(methylsulfanyl)propylamine + putrescine = S-methyl-5'-thioadenosine + spermidine + H(+) [RHEA:12721]
  Location: Cytoplasm
  Function: Catalyzes the irreversible transfer of a propylamine group from the amino donor S-adenosylmethioninamine (decarboxy-AdoMet) to putrescine (1,4-diaminobutane) to yield spermidine.
  Evidence for the pathway: by sequence model
